hempseed oil
Mus musculus, Comparative Toxicogenomics Database, MeSH C000716407

Hempseed oil results in decreased expression of mRNA:
- Il10, Il6 (PMID 33722712)

Interactions in context:
- [hempseed oil co-treated with palmidrol] results in decreased expression of IL10 mRNA (PMID 33722712)
- [hempseed oil co-treated with palmidrol] results in decreased expression of IL6 mRNA (PMID 33722712)

Effects on cell and tissue processes:
- hempseed oil promotes the reaction [palmidrol affects behavioral response to formalin induced pain] (PMID 33722712)
- hempseed oil promotes the reaction [palmidrol affects behavioral response to pain] (PMID 33722712)
